Complex: Nonsense-mediated mRNA decay pathway complex
Organism: Saccharomyces cerevisiae S288C
Source: CYC2008 curated catalogue

Subunits:
NAM7
NMD2
UPF3

Method: Two-hybrid
References: PMID 9032286